Organism: Homo sapiens
EC: 3.5.1.12

## Reactions catalysed
Biocytin + Water => Biotin + L-Lysine

## Function
Catalytic release of biotin from biocytin, the product of biotin-dependent carboxylases degradation.

Enzyme or complex: Biotinidase (BTD, UniProt P43251)